Category: Frontotemporal Dementia With Motor Neuron Disease
Organism: Homo sapiens
Source: DisGeNet, disease

Members (7):
C9orf72, CHCHD10, FUS, SQSTM1, TARDBP, TBK1, VCP